Pathway figure: E3 Ubiquitin Ligases and Deubiquitinases in Inflammatory Bowel Disease: Friend or Foe?
Paper: The Role of E3 Ubiquitin Ligases and Deubiquitinases in Inflammatory Bowel Disease: Friend or Foe?. Min Zou, et al. Front Immunol. 2021;12:769167. PMC8692584, F1
Automatic matches of the figure's words to Homo sapiens gene names (unchecked): CAP1, CAP2, TAB2, TAB3, TAB1, TRIM28, TNF, RIPK1, RELA, CYLD, RNF183, USP9X, LTBR, TRAF2, RELB, XIAP, RIPK2, NOD2, NOD1, REL, TRIM22, USP16, TRIM58, TLR2, MYD88, IRF5, TLR4, IRF3, TRIM21
Automatic matches of the figure's words to Mus musculus gene names (unchecked): Cap1, Cap2, Tab2, Tab3, Tab1, Trim28, Tnf, Ripk1, Rela, Cyld, Rnf183, Usp9x, Ltbr, Traf2, lt, Relb, Xiap, Ripk2, Nod2, Nod1, Rel, Usp16, Trim58, Tlr2, Myd88, Irf5, Tlr4, Tbk1, Irf3, Trim21

Caption: Activation and regulation of NF-κB pathway. (A) Canonical NF-κB activation: The binding of TNFRs to the ligands leads to the recruitment of TRADD, RIPK1. TRADD subsequently recruits E3 ubiquitin ligases, including TRAFs, cIAP1/2 and LUBAC. RIPK1 is then ubiquitinated and acts as a ubiquitin scaffold to recruit the IKK complex and the TAK1 complex. The IKK complex is comprised of IKKα, IKKβ, and NEMO. The TAK1 complex consists of TABs and TAK1.TAK1 further phosphorylates and activates IKKβ, which in turn induces phosphorylation and degradation of IκBα, allowing NF-κB dimers to translocate to the nucleus and drive transcription of target genes. (B) Non-canonical NF-κB activation: The interaction of the receptor with the corresponding ligand recruits TRAFs and cIAP1/2 proteins to the receptors, resulting in their ceasing to mediate the ubiquitinated proteasomal degradation of NIK, leading to stabilization and accumulation of NIK and ultimately activation of the NF-κB pathway and transcription of target genes. (C) NODs-mediated NF-κB and MAPKs activation pathways. DAP, MDP binds to NOD1 and NOD2 receptors in the cytoplasm, respectively, which recruit RIPK2, cIAP1/2, and XIAP. rIPK2 undergoes IAP-mediated ubiquitination modifications and acts as a ubiquitin scaffold to recruit the TAK1 complex, the IKK complex and LUBAC. subsequently, TAK1 further activates the IKKβ/IκB/NF-κB signaling cascade. In addition, TAK1 also leads to the activation of MAPKs, which induce transcription of AP1 target genes. (D) Activation of TLRs triggers the MYD88-dependent signaling cascade that induces NF-κB and MAPK signaling activation. MYD88 recruits IRAKs, which then activates TRAF6. TRAF6 then recruits the TAK1 complex and the IKK complex. IKKβ is then phosphorylated by TAK1, which in turn phosphorylates IκB to activate NF-κB. TAK1 also activates the MAPK signaling cascade. The signaling cascade induced by TLRs also activates IRF3 and IRF5. Activated transcription factors translocate to the nucleus and induce the production of pro-inflammatory cytokines and type I IFN.
